COMMD3: pathway-derived functional interactions
Reactome functional interaction network. Organism: Homo sapiens.

- COMMD3 is functionally linked, without direction, to [same complex, shared input] H3-3A.
- COMMD3 is functionally linked, without direction, to [same complex] CBX4, PHC1, RING1.